MGAT4B (Homo sapiens): relations recorded in Comparative Toxicogenomics Database
Pathway Commons computed the links between genes from records about chemicals. Many just mean that two genes share a chemical or a treatment in the cited papers.

MGAT4B has its expression controlled by NOG [PMID 27188386].
MGAT4B is affected by 17beta-estradiol [PMID 20823114]; 2-methylcholine [PMID 21179406]; Enterolactone [PMID 19167446]; all-trans-retinoic acid [PMID 33167477]; aristolochic acid A [PMID 33212167]; atrazine [PMID 22378314, 31315571]; benzo[a]pyrene [PMID 27901495]; bisphenol A [PMID 21786754, 30903817]; bucladesine [PMID 20823114]; butan-1-ol [PMID 29432896]; cadmium atom [PMID 35301059]; copper(II) sulfate [PMID 19549813]; coumarin [PMID 35688186]; coumestrol [PMID 19167446]; crocidolite asbestos [PMID 29523930]; diallyl trisulfide [PMID 34995734]; diuron [PMID 35967413]; dorsomorphin [PMID 27188386]; lead(0) [PMID 28903495]; medroxyprogesterone acetate [PMID 20823114]; methylmercury chloride [PMID 23179753, 26272509, 27188386, 28001369]; ochratoxin A [PMID 30559759]; paracetamol [PMID 21420995, 33387578]; phenylmercury acetate [PMID 26272509, 27188386]; valproic acid [PMID 23179753, 27188386, 29154799].